xxx
Organism: Homo sapiens

Ligands in cell-cell communication lists:
Endoglin (ENG): listed by Kirouac 2010
Insulin-like growth factor binding protein 4 (IGFBP4): listed by Kirouac 2010
insulin-like growth factor binding protein 1 (IGFBP1): listed by Kirouac 2010
insulin-like growth factor binding protein 2 (IGFBP2): listed by Kirouac 2010
insulin-like growth factor binding protein 3 (IGFBP3): listed by Kirouac 2010
intercellular adhesion molecule 1 (ICAM1): listed by Kirouac 2010
intercellular adhesion molecule 2 (ICAM2): listed by Kirouac 2010
intercellular adhesion molecule 3 (ICAM3): listed by Kirouac 2010
interleukin 1 receptor antagonist (IL1RN): listed by Kirouac 2010
latent transforming growth factor beta binding protein 1 (LTBP1): listed by Kirouac 2010
matrix metalloproteinase 1 (MMP1): listed by Kirouac 2010
matrix metalloproteinase 10 (MMP10): listed by Kirouac 2010
matrix metalloproteinase 11 (MMP11): listed by Kirouac 2010
matrix metalloproteinase 12 (MMP12): listed by Kirouac 2010
matrix metalloproteinase 13 (MMP13): listed by Kirouac 2010
matrix metalloproteinase 14 (MMP14): listed by Kirouac 2010
matrix metalloproteinase 19 (MMP19): listed by Kirouac 2010
matrix metalloproteinase 20 (MMP20): listed by Kirouac 2010
matrix metalloproteinase 7 (MMP7): listed by Kirouac 2010
matrix metalloproteinase 8 (MMP8): listed by Kirouac 2010
matrix metalloproteinase 9 (MMP9): listed by Kirouac 2010
secretory leukocyte protease inhibitor (antileukoproteinase): listed by Kirouac 2010
selectin E (SELE / endothelial adhesion molecule 1): listed by Kirouac 2010
selectin L (SELL / lymphocyte adhesion molecule 1): listed by Kirouac 2010
selectin P (SELP / granule membrane protein 140kDa, antigen CD62): listed by Kirouac 2010
tissue inhibitor of metalloproteinase 1 (TIMP1): listed by Kirouac 2010
tissue inhibitor of metalloproteinase 2 (TIMP2): listed by Kirouac 2010
tissue inhibitor of metalloproteinase 3 (TIMP3): listed by Kirouac 2010
tissue inhibitor of metalloproteinase 4 (TIMP4): listed by Kirouac 2010